Organism: Photorhabdus laumondii subsp. laumondii (strain DSM 15139 / CIP 105565 / TT01) (Photorhabdus luminescens subsp. laumondii)

Sub-pathway: S-adenosyl-L-methionine from L-methionine
Step 1 of 1: S-adenosylmethionine synthase, gene metK (plu3683), UniProt Q7N119, EC 2.5.1.6
  L-methionine + ATP + H2O = S-adenosyl-L-methionine + phosphate + diphosphate [RHEA:21080]
  Cofactors: Mg(2+), K(+)
  Location: Cytoplasm
  Function: Catalyzes the formation of S-adenosylmethionine (AdoMet) from methionine and ATP. The overall synthetic reaction is composed of two sequential steps, AdoMet formation and the subsequent tripolyphosphate hydrolysis which occurs prior to release of AdoMet from the enzyme.
  Evidence for the pathway: by sequence model

Pathway: S-adenosyl-L-methionine biosynthesis (amino-acid biosynthesis) in Photorhabdus laumondii subsp. laumondii (strain DSM 15139 / CIP 105565 / TT01) (Photorhabdus luminescens subsp. laumondii).
